Pathway: L-arginine biosynthesis
Organism: Neisseria sicca

Class: Amino-acid biosynthesis

Sub-pathway: L-arginine from L-ornithine and carbamoyl phosphate
Step 1 of 3: Ornithine carbamoyltransferase, gene argF, UniProt O86412, EC 2.1.3.3
  carbamoyl phosphate + L-ornithine = L-citrulline + phosphate + H(+) [RHEA:19513]
  Location: Cytoplasm
  Function: Reversibly catalyzes the transfer of the carbamoyl group from carbamoyl phosphate (CP) to the N(epsilon) atom of ornithine (ORN) to produce L-citrulline.
